MNXR135559: R07462

Reaction: C15814 = C15815
Not balanced or not checked.
EC numbers: 2.7.7.73 (sulfur carrier protein ThiS adenylyltransferase)

The same reaction in each source database:
- ModelSEED rxn07294 (R07462): C15814 = C15815
